Ubiquitination in immunological tumor microenvironment (TME) modulation
The role of ubiquitination in tumorigenesis and targeted drug discovery. Lu Deng, et al. Signal Transduct Target Ther. 2020;5:11. PMC7048745, F3

Ubiquitination in immunological tumor microenvironment (TME) modulation. a Ubiquitination in the TLR signaling pathway. b Ubiquitination in the RLR signaling pathway. c Ubiquitination in the STING-dependent signaling pathway

Automatic matches of the figure's words to Homo sapiens gene names (unchecked): RNF135, RNF5, TRAF6, ITCH, TLR9, TLR8, TLR7, TLR3, PELI1, MYD88, MAVS, RNF125, TRIM38, TRIM25, TANK, TRIM23, TRAF3, TAB2, TAB1, MIB1, MIB2, DTX4, IRF3, IRF7, CGAS, TRIM32, AMFR, TRIM56, USP21, TBK1, WWP2
